anpirtoline
Rattus norvegicus, Comparative Toxicogenomics Database, MeSH C075631

Anpirtoline results in decreased expression of mRNA:
- Calca (PMID 14715155)

Anpirtoline binds to protein:
- Htr1b (PMID 11888550)
